MNXR195684: tricetin 3',4',5'-O-trimethyltransferase

Reaction: S-adenosyl-L-homocysteine + 2 H(+) + (E)-sinapate = (S)-S-adenosyl-L-methionine + 5-hydroxyferulic acid
Mass and charge balanced.
Compounds:
- S-adenosyl-L-homocysteine (MNXM1102167; chebi:57856), C14H20N6O5S, charge 0, SMILES NC1=NC=NC2=C1N=CN2[C@@H]1O[C@H](CSCC[C@H]([NH3+])C(=O)[O-])[C@@H](O)[C@H]1O
- H(+) (MNXM1; mnx:PROTON), H, charge 1, SMILES [H+]
- (E)-sinapate (MNXM726760; chebi:30023), C11H11O5, charge -1, SMILES COC1=CC(/C=C/C(=O)[O-])=CC(OC)=C1O
- (S)-S-adenosyl-L-methionine (MNXM1363766; chebi:142094), C15H23N6O5S, charge 1, SMILES C[S@@+](CC[C@H]([NH3+])C(=O)[O-])C[C@H]1O[C@@H](N2C=NC3=C2N=CN=C3N)[C@H](O)[C@@H]1O
- 5-hydroxyferulic acid (MNXM1369199; chebi:20582), C10H10O5, charge 0, SMILES COC1=C(O)C(O)=CC(C=CC(=O)O)=C1
EC numbers: 2.1.1.169 (tricetin 3',4',5'-O-trimethyltransferase)

The same reaction in each source database:
- SABIO-RK 2323: S-Adenosyl-L-methionine + 5-Hydroxyferulate = S-Adenosyl-L-homocysteine + Sinapate
